diacylglyceryl-N,N,N-trimethylhomoserine biosynthesis

Source: MetaCyc pathway diagram

Processes:
1. a 1,2-diacyl-sn-glycerol + SAM => H+ + a diacylglycerolhomoserine + S-methyl-5'-thioadenosine
   catalysed by: BtaA [membrane]
2. 3 SAM + a diacylglycerolhomoserine => a diacylglyceryl-N,N,N-trimethylhomoserine + 3 H+ + 3 SAH
   catalysed by: BtaB

Identifier: PWY-6795
